Citric Acid Cycle in Escherichia coli UMN026
Subsystem of iECUMN_1333, a genome-scale metabolic model of Escherichia coli UMN026. It holds 14 reactions and 21 genes.

1. Fumarate reductase, EC 1.3.99.1
   2-Demethylmenaquinol 8 + Fumarate → 2-Demethylmenaquinone 8 + Succinate  (cytosol)
   Genes: frdD and frdC and frdB and frdA

2. Succinyl-CoA synthetase (ADP-forming), EC 6.2.1.5
   ATP + CoA + Succinate ⇌ ADP + Phosphate + Succinyl-CoA  (cytosol)
   Genes: sucC and sucD

3. Fumarase, EC 4.2.1.2
   Fumarate + H2O ⇌ L-Malate  (cytosol)
   Genes: fumA or fumC

4. Malate dehydrogenase, EC 1.1.1.37, 1.1.1.299
   L-Malate + NAD+ ⇌ H+ + NADH + Oxaloacetate  (cytosol)
   Genes: mdh

5. Citrate synthase, EC 2.3.3.16, 2.3.3.1, 2.3.3.3
   Acetyl-CoA + H2O + Oxaloacetate → Citrate + CoA + H+  (cytosol)
   Genes: gltA

6. Aconitase (half-reaction A, Citrate hydro-lyase), EC 4.2.1.3
   Citrate ⇌ Cis-Aconitate + H2O  (cytosol)
   Genes: acnB or acnA

7. Aconitase (half-reaction B, Isocitrate hydro-lyase), EC 4.2.1.3
   Cis-Aconitate + H2O ⇌ Isocitrate  (cytosol)
   Genes: acnB or acnA

8. Isocitrate dehydrogenase (NADP), EC 1.1.1.42
   Isocitrate + NADP+ ⇌ 2-Oxoglutarate + CO2 + NADPH  (cytosol)
   Genes: icd

9. 2-Oxogluterate dehydrogenase, EC 1.2.1.52, 2.3.1.61, 1.8.1.4, 1.2.4.2
   2-Oxoglutarate + CoA + NAD+ → CO2 + NADH + Succinyl-CoA  (cytosol)
   Genes: lpd and sucA and sucB

10. Citrate lyase, EC 4.1.3.6
   Citrate → Acetate + Oxaloacetate  (cytosol)
   Genes: (citF and citE and citD) and citX

11. Malate oxidase, EC 1.1.5.4
   L-Malate + O2 ⇌ Hydrogen peroxide + Oxaloacetate  (cytosol)

12. Malate dehydrogenase (ubiquinone 8 as acceptor)
   L-Malate + Ubiquinone-8 → Oxaloacetate + Ubiquinol-8  (cytosol)
   Genes: mqo

13. Malate dehydrogenase (menaquinone 8 as acceptor)
   L-Malate + Menaquinone 8 → Menaquinol 8 + Oxaloacetate  (cytosol)
   Genes: mqo

14. Fumarate reductase
   Fumarate + Menaquinol 8 → Menaquinone 8 + Succinate  (cytosol)
   Genes: frdD and frdC and frdB and frdA

Genes: acnB, acnA, lpd, sucA, sucB, citF, citE, citD, citX, gltA, frdD, frdC, frdB, frdA, fumA, fumC, icd, mdh, mqo, sucC, sucD